Supraene (cpd00559) in ModelSEED biochemistry

formula C30H50, charge 0, mass 410.0; SMILES CC(C)=CCC/C(C)=C/CC/C(C)=C/CC/C=C(\C)CC/C=C(\C)CCC=C(C)C; InChIKey YYGNTYWPHWGJRM-AAJYLUCBSA-N

Synonyms: (6E,10E,14E,18E)-2,6,10,15,19,23-hexamethyltetracosa-2,6,10,14,18,22-hexaene; (all-E)-2,6,10,15,19,23-hexamethyl-2,6,10,14,18,22-tetracosahexaene; Spinacene; Squalene; squalene

KEGG C00751; MetaCyc SQUALENE; ChEBI 15440; BiGG sql

Formed in:
- NADPH + H+ + Presqualene diphosphate => NADP + PPi + Supraene (rxn02062, EC 1.3.1.96, 2.5.1.21)
- NADPH + H+ + 2 Farnesyldiphosphate => NADP + 2 PPi + Supraene (rxn04147, EC 2.5.1.21)
- Supraene [inside] <=> Supraene [outside] (rxn09639)
- H+ + 2 Farnesyldiphosphate + NADH-P-OR-NOP <=> 2 PPi + Supraene + NAD-P-OR-NOP (rxn23431, EC 2.5.1.21)
- NADH + H+ + Presqualene diphosphate => NAD + PPi + Supraene (rxn28880, EC 2.5.1.21)
- NADH + H+ + 2 Farnesyldiphosphate => NAD + 2 PPi + Supraene (rxn37182, EC 2.5.1.21)
- H+ + Presqualene diphosphate + NADH-P-OR-NOP <=> PPi + Supraene + NAD-P-OR-NOP (rxn38676, EC 2.5.1.21)
- FADH2 + hydroxysqualene => H2O + FAD + Supraene (rxn43624, EC 1.17.8.1)
- NADH + H+ + presqualene diphosphate => NAD + PPi + Supraene (rxn49465)
- NADPH + H+ + presqualene diphosphate => NADP + PPi + Supraene (rxn49466)
Consumed in:
- NADPH + O2 + H+ + Supraene => H2O + NADP + Squalene 2,3-oxide (rxn02063, EC 1.14.13.132, 1.14.99.7)
- H2O + Supraene => Tetrahymanol (rxn02064, EC 4.2.1.123)
- Supraene => Diploptene (rxn05070, EC 5.4.99.17)
- H2O + Supraene => 22-Hopanol (rxn05071, EC 4.2.1.129)
- O2 + Supraene + AH2 <=> H2O + Squalene 2,3-oxide + A (rxn06266, EC 1.14.13.132)
- Supraene <=> Hopanoid (rxn06267)
- Supraene => Hopane-29-acetate (rxn12176)
- NADH + O2 + H+ + Supraene => H2O + NAD + Squalene 2,3-oxide (rxn13399)
- Supraene => Dammara-20,24-diene (rxn16558, EC 5.4.99.37)
- S-Adenosyl-L-methionine + Supraene <=> S-Adenosyl-homocysteine + H+ + monomethylsqualene (rxn23542, EC 2.1.1.-)
- NADPH + O2 + Supraene => NADP + Squalene 2,3-oxide (rxn31029)
- O2 + Supraene + Donor-H2 <=> H2O + Squalene 2,3-oxide + Acceptor (rxn38712, EC 1.14.99.7)
- S-Adenosyl-L-methionine + Supraene <=> S-Adenosyl-homocysteine + H+ + 3-Methyl-1,2-didehydro-2,3-dihydrosqualene (rxn40055, EC 2.1.1.262)
- 2 S-Adenosyl-L-methionine + Supraene => 2 S-Adenosyl-homocysteine + 2 H+ + 3,22-Dimethyl-1,2,23,24-tetradehydro-2,3,22,23-tetrahydrosqualene (rxn40057)
- 2 S-Adenosyl-L-methionine + Supraene => 2 S-Adenosyl-homocysteine + 2 H+ + dimethylsqualene (rxn42957, EC 2.1.1.262)
- O2 + Supraene + Reduced flavin <=> H2O + Flavin (rxn48558, EC 1.14.14.17)
- O2 + Supraene + reduced [NADPH--hemoprotein reductase] <=> H2O + H+ + Squalene 2,3-oxide + oxidized [NADPH--hemoprotein reductase] (rxn49672)
- O2 + 2 H+ + Supraene + 2 Fe(II)-[cytochrome b5] <=> H2O + Squalene 2,3-oxide + 2 Fe(III)-[cytochrome b5] (rxn54574)